Pathway figure: Illustration of selective components in the BMP signaling pathway, important for bone and cartilage formation and fracture healing
Paper: The Effects of Episodic Alcohol Exposure on BMP2 Signaling During Tibia Fracture Healing. Anthony Bratton, et al. J Orthop Trauma. ;32(6):288-295. PMC7485276, F2
Automatic matches of the figure's words to Homo sapiens gene names (unchecked): SMAD5, SMAD1, SMAD4

Caption: Illustration of selective components in the BMP signaling pathway, important for bone and cartilage formation and fracture healing. Bone morphogenetic proteins (BMP) induce intracellular signaling by binding the transmembrane receptors BMPR-II and BMPR-I. When these serine/threonine receptors are activated by BMPs, BMPR-I becomes phosphorylated. When both BMPR-II and BMPR-I are bound to BMPs and phosphorylated, downstream signaling is activated via the phosphorylation of transcription factors SMAD 1/5/8. Activated pSMAD 1/5/8 forms a complex with cofactor SMAD4, allowing for the regulated transcription of downstream target genes.
